tRNA containing N1-methyladenine (cpd12482) in ModelSEED biochemistry

formula C11H14N5O10P2R2, charge -1, mass 671.0; SMILES *OP(=O)([O-])OC[C@H]1O[C@@H](n2cnc3c(=[NH2+])n(C)cnc32)[C@H](O)[C@@H]1OP(=O)([O-])O*

Synonyms: 1-methyladenine in RNA; 25S-rRNA-N1-methyladenine-2142; 25S-rRNA-N1-methyladenine-645; N1-methyladenine2142 in 25S rRNA; N1-methyladenine645 in 25S rRNA; N1-Methyladenine in rRNA; an N1-methyladenine in RNA; an N1-methyladenine in mRNA

KEGG C04156, C20647; MetaCyc 25S-rRNA-N1-methyladenine-2142, 25S-rRNA-N1-methyladenine-645, N1-METHYLADENINE-RNA

Formed in:
- S-Adenosyl-L-methionine + tRNA <=> S-Adenosyl-homocysteine + tRNA containing N1-methyladenine (rxn05863, EC 2.1.1.36)
- S-Adenosyl-L-methionine + tRNA adenine <=> S-Adenosyl-homocysteine + H+ + tRNA containing N1-methyladenine (rxn14343, EC 2.1.1.286, 2.1.1.287)
- S-Adenosyl-L-methionine + tRNA-Holder <=> S-Adenosyl-homocysteine + tRNA containing N1-methyladenine (rxn29927, EC 2.1.1.36)
- S-Adenosyl-L-methionine + 16S-rRNA-adenine1408 <=> S-Adenosyl-homocysteine + tRNA containing N1-methyladenine (rxn43822, EC 2.1.1.286, 2.1.1.287)
Consumed in:
- O2 + 2-Oxoglutarate + tRNA containing N1-methyladenine <=> CO2 + Succinate + Formaldehyde + H+ + 16S-rRNA-adenine1408 (rxn47067, EC 1.14.11.54)